Pathway figure: Emerging Role of MicroRNAs in mTOR Signaling
Paper: Emerging Role of MicroRNAs in mTOR Signaling. Yanjie Zhang, et al. Cell Mol Life Sci. ;74(14):2613-2625. PMC5482757, Fig. 4
Possible Homo sapiens genes, matched automatically to the figure's text: PTEN, TSC1, TSC2, RHEB, MDM2, DROSHA

Caption: mTOR broadly regulates miRNA biogenesis in mammals through Mdm2-dependent ubiquitination and degradation of Dorsa.
